A pathway in Mus musculus.

How the pathway is wired:
- Hypoxia leads to MAPK14 (dashed line; PMID 20231451)
- Hypoxia leads to HSP90 (Hsp90b1) (dashed line; PMID 17395396)
- Hypoxia inhibits CDKN1A (PMID 14754880)
- MAPK14 inhibits PAX7 (PMID 20231451)
- PAX7 leads to [Self renewal] (PMID 20819939, 21041476)
- HSP90 (Hsp90b1) leads to HIF1a (dashed line; PMID 17395396)
- HIF1a leads to [WNT non canonical] (dashed line)
- [WNT non canonical] catalyses Notch pathway (Notch1) (PMID 20231451)
- [WNT non canonical] leads to MYOD1 (dashed line; PMID 30970214, 22006022)
- [WNT non canonical] leads to MYOG (dashed line; PMID 30970214, 22006022)
- [WNT non canonical] leads to MYF5 (dashed line; PMID 30970214, 22006022)
- [WNT non canonical] leads to MYH (Myh1) (dashed line; PMID 30970214, 22006022)
- MYOD1 leads to (miR206, miR1) (PMID 26708096)
- MYOD1 inhibits PAX7 (PMID 26708096)
- CDKN1A leads to RB (dashed line; PMID 14754880)
- RB leads to Myotube formation (PMID 14754880)
- FoxO1 catalyses Notch pathway (Notch1) (PMID 17717603)
- (Hey1, Hes1, Hey2) inhibits miR1 (PMID 22764051)
- (Hey1, Hes1, Hey2) inhibits MYOD1 (PMID 22764051)
- miR206 inhibits PAX7 (PMID 22764051)

Members (15): Hey1, Hes1, Hey2, Myf5, Myh1, Myod1, Cdkn1a, Pax7, Myog, Mir206, Notch1, MAPK14, Foxo1, Hif1a, Hsp90b1

Pathway name: Hypoxia-dependent self-renewal of myoblasts
Mus musculus pathway, WikiPathways WP5023
Classified as: Notch signaling pathway; Wnt signaling pathway; myoblast

Molecular mechanisms involved in self-renewal of satellite cells in hypoxia. Black arrows: activation of the signaling pathway / protein / molecule. Blunt red arrow: inhibition of the signaling pathway / protein / molecule. Round blue arrow: interaction between two pathways.

Linked pathways: Self renewal; WNT non canonical
References:
- Ren H et al. (2010) Hypoxia converts the myogenic action of insulin-like growth factors into mitogenic action by differentially regulating multiple signaling pathways. Proc Natl Acad Sci U S A. PMID 20231451
- Liu W et al. (2012) Hypoxia promotes satellite cell self-renewal and enhances the efficiency of myoblast transplantation. Development. PMID 22764051
- Kitamura T et al. (2007) A Foxo/Notch pathway controls myogenic differentiation and fiber type specification. J Clin Invest. PMID 17717603
- Chen JF et al. (2010) microRNA-1 and microRNA-206 regulate skeletal muscle satellite cell proliferation and differentiation by repressing Pax7. J Cell Biol. PMID 20819939
- Sinha KM et al. (2019) Hypoxia-inducible factor 1α (HIF-1α) is a major determinant in the enhanced function of muscle-derived progenitors from MRL/MpJ mice. FASEB J. PMID 30970214
- Horak M et al. (2016) Muscle-specific microRNAs in skeletal muscle development. Dev Biol. PMID 26708096
- Majmundar AJ et al. (2012) O(2) regulates skeletal muscle progenitor differentiation through phosphatidylinositol 3-kinase/AKT signaling. Mol Cell Biol. PMID 22006022
- Li X et al. (2007) Effects of hypoxia on proliferation and differentiation of myoblasts. Med Hypotheses. PMID 17395396
- Di Carlo A et al. (2004) Hypoxia inhibits myogenic differentiation through accelerated MyoD degradation. J Biol Chem. PMID 14754880
- Dey BK et al. (2011) miR-206 and -486 induce myoblast differentiation by downregulating Pax7. Mol Cell Biol. PMID 21041476